A human disease entry

Pathogens
- Human parvovirus B19

Name of this disease: Erythema infectiosum
KEGG disease H00404
Also called: Fifth disease
Category: Viral infectious disease

Erythema infectiosum, or fifth disease, is a benign pediatric condition caused by B19 parvovirus. It causes a mild, self-limiting 'slapped-cheek' facial rash with low-grade fever and malaise in immunocompetent children. Parvovirus B 19 also causes a wide range of clinical complications, including thrombocytopenia and neurological manifestations in immunocompromised patients and intrauterine fetal death in primary infected pregnant women.

Classification
- Human diseases in ICD-11 classification > 01 Certain infectious or parasitic diseases > Viral infections characterised by skin or mucous membrane lesions > 1F04  Erythema infectiosum
- Genome-based classification of infectious diseases > Viral infections > Infections caused by ssDNA viruses
- Infectious diseases by law in Japan [br08406.html]

Cross-references
- ICD-11: 1F04
- MeSH: D016731
- MedlinePlus: 000977

References
- Vafaie J and Schwartz RA. Erythema infectiosum. J Cutan Med Surg 9:159-61 (2005) PMID:16502203 [description, env_factor, marker]
- Broliden K et al. Clinical aspects of parvovirus B19 infection. J Intern Med 260:285-304 (2006) doi:10.1111/j.1365-2796.2006.01697.x
- de Jong EP et al. Parvovirus B19 infection in pregnancy: new insights and management. Prenat Diagn 31:419-25 (2011) doi:10.1002/pd.2714
